GSK1070916
Type: synthetic organic

Targets:
1. aurora kinase A [AURKA] (inhibitor, inhibition; pKi 6.3; human; PMID 20420387)
2. aurora kinase B [AURKB] (inhibitor, inhibition, selective; pKi 9.4; human; PMID 20420387)
3. aurora kinase C [AURKC] (inhibitor, inhibition, selective; pKi 8.8; human; PMID 20420387)